Organism: Homo sapiens

Ligands in cell-cell communication lists:
- NRXN1 (Neurexin-1): listed by NeuronChatDB; most lists have ligand and receptor the other way round; Synaptic adhesion molecule
- NRXN2 (Neurexin-2): listed by NeuronChatDB; Synaptic adhesion molecule
- NRXN3 (Neurexin-3): listed by NeuronChatDB; Synaptic adhesion molecule

Receptor: NLGN4X
Protein name: Neuroligin-4, X-linked